EC 4.1.3.41: 3-hydroxy-D-aspartate aldolase

Other names: D-3-hydroxyaspartate aldolase
Class: Lyases (EC 4.-.-.-) > Carbon-carbon lyases (EC 4.1.-.-) > Oxo-acid-lyases (EC 4.1.3.-)
Reaction catalysed:
- (3S)-3-hydroxy-D-aspartate = glyoxylate + glycine
- (3R)-3-hydroxy-D-aspartate = glyoxylate + glycine
Rhea reactions: (3S)-3-hydroxy-D-aspartate = glyoxylate + glycine (RHEA:27934); (3R)-3-hydroxy-D-aspartate = glyoxylate + glycine (RHEA:27938)
Comments:
- The enzyme, purified from the bacterium Paracoccus denitrificansy IFO 13301, is strictly D-specific as to the alpha-position of the substrate, but accepts both the threo and erythro forms at the beta-position.
- The erythro form is a far better substrate (about 100 fold).
- The enzyme can also accept D-allothreonine, D-threonine, erythro-3-phenyl-D-serine and threo-3-phenyl-D-serine.
- Different from EC 4.1.3.14.
- Requires a divalent cation, such as Mg(2+), Mn(2+) or Co(2+).
Cofactors recorded on its proteins: pyridoxal 5'-phosphate (2), Mg(2+) (2), Mn(2+) (1), Co(2+) (1)

Swiss-Prot proteins (2 in 2 organisms):
- Paracoccus denitrificans: dhaa (Q8GRC8)
- Paracoccus denitrificans (strain Pd 1222): bhcC (A1B8Z1)
